Aluminum (part 3 of 8)
organism not stated, Comparative Toxicogenomics Database, MeSH D000535

- [APP protein modified form binds to Aluminum] which results in decreased expression of KLRC3 mRNA (PMID 21298039)
- [APP protein modified form binds to Aluminum] which results in decreased expression of KLRF1 mRNA (PMID 21298039)
- [APP protein modified form binds to Aluminum] which results in decreased expression of KPNA1 mRNA (PMID 21298039)
- [APP protein modified form binds to Aluminum] which results in decreased expression of KRT13 mRNA (PMID 21298039)
- [APP protein modified form binds to Aluminum] which results in decreased expression of KRT27 mRNA (PMID 21298039)
- [APP protein modified form binds to Aluminum] which results in decreased expression of KRT5 mRNA (PMID 21298039)
- [APP protein modified form binds to Aluminum] which results in decreased expression of KRT77 mRNA (PMID 21298039)
- [APP protein modified form binds to Aluminum] which results in decreased expression of KRT80 mRNA (PMID 21298039)
- [APP protein modified form binds to Aluminum] which results in decreased expression of KRTAP10-8 mRNA (PMID 21298039)
- [APP protein modified form binds to Aluminum] which results in decreased expression of KRTAP15-1 mRNA (PMID 21298039)
- [APP protein modified form binds to Aluminum] which results in decreased expression of KRTAP17-1 mRNA (PMID 21298039)
- [APP protein modified form binds to Aluminum] which results in decreased expression of KRTAP22-1 mRNA (PMID 21298039)
- [APP protein modified form binds to Aluminum] which results in decreased expression of KRTAP4-3 mRNA (PMID 21298039)
- [APP protein modified form binds to Aluminum] which results in decreased expression of KRTAP4-5 mRNA (PMID 21298039)
- [APP protein modified form binds to Aluminum] which results in decreased expression of KRTAP8-1 mRNA (PMID 21298039)
- [APP protein modified form binds to Aluminum] which results in decreased expression of LAMA2 mRNA (PMID 21298039)
- [APP protein modified form binds to Aluminum] which results in decreased expression of LAPTM5 mRNA (PMID 21298039)
- [APP protein modified form binds to Aluminum] which results in decreased expression of LARS2 mRNA (PMID 21298039)
- [APP protein modified form binds to Aluminum] which results in decreased expression of LAT2 mRNA (PMID 21298039)
- [APP protein modified form binds to Aluminum] which results in decreased expression of LAX1 mRNA (PMID 21298039)
- [APP protein modified form binds to Aluminum] which results in decreased expression of LCE1E mRNA (PMID 21298039)
- [APP protein modified form binds to Aluminum] which results in decreased expression of LCE2C mRNA (PMID 21298039)
- [APP protein modified form binds to Aluminum] which results in decreased expression of LCE3A mRNA (PMID 21298039)
- [APP protein modified form binds to Aluminum] which results in decreased expression of LCN9 mRNA (PMID 21298039)
- [APP protein modified form binds to Aluminum] which results in decreased expression of LCOR mRNA (PMID 21298039)
- [APP protein modified form binds to Aluminum] which results in decreased expression of LCP2 mRNA (PMID 21298039)
- [APP protein modified form binds to Aluminum] which results in decreased expression of LETM2 mRNA (PMID 21298039)
- [APP protein modified form binds to Aluminum] which results in decreased expression of LFNG mRNA (PMID 21298039)
- [APP protein modified form binds to Aluminum] which results in decreased expression of LGALS4 mRNA (PMID 21298039)
- [APP protein modified form binds to Aluminum] which results in decreased expression of LHX9 mRNA (PMID 21298039)
- [APP protein modified form binds to Aluminum] which results in decreased expression of LILRA4 mRNA (PMID 21298039)
- [APP protein modified form binds to Aluminum] which results in decreased expression of LILRA5 mRNA (PMID 21298039)
- [APP protein modified form binds to Aluminum] which results in decreased expression of LIMS3 mRNA (PMID 21298039)
- [APP protein modified form binds to Aluminum] which results in decreased expression of LINC00305 mRNA (PMID 21298039)
- [APP protein modified form binds to Aluminum] which results in decreased expression of LINC00529 mRNA (PMID 21298039)
- [APP protein modified form binds to Aluminum] which results in decreased expression of LINC02871 mRNA (PMID 21298039)
- [APP protein modified form binds to Aluminum] which results in decreased expression of LINC02910 mRNA (PMID 21298039)
- [APP protein modified form binds to Aluminum] which results in decreased expression of LINGO1 mRNA (PMID 21298039)
- [APP protein modified form binds to Aluminum] which results in decreased expression of LINGO4 mRNA (PMID 21298039)
- [APP protein modified form binds to Aluminum] which results in decreased expression of LRIG3 mRNA (PMID 21298039)
- [APP protein modified form binds to Aluminum] which results in decreased expression of LRP1 mRNA (PMID 21298039)
- [APP protein modified form binds to Aluminum] which results in decreased expression of LRP5L mRNA (PMID 21298039)
- [APP protein modified form binds to Aluminum] which results in decreased expression of LRRC10 mRNA (PMID 21298039)
- [APP protein modified form binds to Aluminum] which results in decreased expression of LRRC18 mRNA (PMID 21298039)
- [APP protein modified form binds to Aluminum] which results in decreased expression of LRRC55 mRNA (PMID 21298039)
- [APP protein modified form binds to Aluminum] which results in decreased expression of LYNX1 mRNA (PMID 21298039)
- [APP protein modified form binds to Aluminum] which results in decreased expression of LYRM7 mRNA (PMID 21298039)
- [APP protein modified form binds to Aluminum] which results in decreased expression of LYST mRNA (PMID 21298039)
- [APP protein modified form binds to Aluminum] which results in decreased expression of LYZL6 mRNA (PMID 21298039)
- [APP protein modified form binds to Aluminum] which results in decreased expression of LYZ mRNA (PMID 21298039)
- [APP protein modified form binds to Aluminum] which results in decreased expression of MAGEA11 mRNA (PMID 21298039)
- [APP protein modified form binds to Aluminum] which results in decreased expression of MAGEB10 mRNA (PMID 21298039)
- [APP protein modified form binds to Aluminum] which results in decreased expression of MAGEL2 mRNA (PMID 21298039)
- [APP protein modified form binds to Aluminum] which results in decreased expression of MAMDC2 mRNA (PMID 21298039)
- [APP protein modified form binds to Aluminum] which results in decreased expression of MAN2A2 mRNA (PMID 21298039)
- [APP protein modified form binds to Aluminum] which results in decreased expression of MANSC1 mRNA (PMID 21298039)
- [APP protein modified form binds to Aluminum] which results in decreased expression of MAP3K19 mRNA (PMID 21298039)
- [APP protein modified form binds to Aluminum] which results in decreased expression of MAP3K21 mRNA (PMID 21298039)
- [APP protein modified form binds to Aluminum] which results in decreased expression of MAS1 mRNA (PMID 21298039)
- [APP protein modified form binds to Aluminum] which results in decreased expression of MBNL3 mRNA (PMID 21298039)
- [APP protein modified form binds to Aluminum] which results in decreased expression of MCHR1 mRNA (PMID 21298039)
- [APP protein modified form binds to Aluminum] which results in decreased expression of MCHR2 mRNA (PMID 21298039)
- [APP protein modified form binds to Aluminum] which results in decreased expression of MCM8 mRNA (PMID 21298039)
- [APP protein modified form binds to Aluminum] which results in decreased expression of MCMDC2 mRNA (PMID 21298039)
- [APP protein modified form binds to Aluminum] which results in decreased expression of MCOLN2 mRNA (PMID 21298039)
- [APP protein modified form binds to Aluminum] which results in decreased expression of MCOLN3 mRNA (PMID 21298039)
- [APP protein modified form binds to Aluminum] which results in decreased expression of MDN1 mRNA (PMID 21298039)
- [APP protein modified form binds to Aluminum] which results in decreased expression of MECOM mRNA (PMID 21298039)
- [APP protein modified form binds to Aluminum] which results in decreased expression of MED11 mRNA (PMID 21298039)
- [APP protein modified form binds to Aluminum] which results in decreased expression of MED15 mRNA (PMID 21298039)
- [APP protein modified form binds to Aluminum] which results in decreased expression of MED16 mRNA (PMID 21298039)
- [APP protein modified form binds to Aluminum] which results in decreased expression of MEDAG mRNA (PMID 21298039)
- [APP protein modified form binds to Aluminum] which results in decreased expression of MEN1 mRNA (PMID 21298039)
- [APP protein modified form binds to Aluminum] which results in decreased expression of MFAP3L mRNA (PMID 21298039)
- [APP protein modified form binds to Aluminum] which results in decreased expression of MFNG mRNA (PMID 21298039)
- [APP protein modified form binds to Aluminum] which results in decreased expression of MGAT5 mRNA (PMID 21298039)
- [APP protein modified form binds to Aluminum] which results in decreased expression of MIER1 mRNA (PMID 21298039)
- [APP protein modified form binds to Aluminum] which results in decreased expression of MIR155HG mRNA (PMID 21298039)
- [APP protein modified form binds to Aluminum] which results in decreased expression of MKNK1 mRNA (PMID 21298039)
- [APP protein modified form binds to Aluminum] which results in decreased expression of MKRN4P mRNA (PMID 21298039)
- [APP protein modified form binds to Aluminum] which results in decreased expression of MLNR mRNA (PMID 21298039)
- [APP protein modified form binds to Aluminum] which results in decreased expression of MLPH mRNA (PMID 21298039)
- [APP protein modified form binds to Aluminum] which results in decreased expression of MME mRNA (PMID 21298039)
- [APP protein modified form binds to Aluminum] which results in decreased expression of MMP1 mRNA (PMID 21298039)
- [APP protein modified form binds to Aluminum] which results in decreased expression of MMP23A mRNA (PMID 21298039)
- [APP protein modified form binds to Aluminum] which results in decreased expression of MN1 mRNA (PMID 21298039)
- [APP protein modified form binds to Aluminum] which results in decreased expression of MORC1 mRNA (PMID 21298039)
- [APP protein modified form binds to Aluminum] which results in decreased expression of MORC4 mRNA (PMID 21298039)
- [APP protein modified form binds to Aluminum] which results in decreased expression of MOS mRNA (PMID 21298039)
- [APP protein modified form binds to Aluminum] which results in decreased expression of MRAS mRNA (PMID 21298039)
- [APP protein modified form binds to Aluminum] which results in decreased expression of MRGPRD mRNA (PMID 21298039)
- [APP protein modified form binds to Aluminum] which results in decreased expression of MRGPRX2 mRNA (PMID 21298039)
- [APP protein modified form binds to Aluminum] which results in decreased expression of MRGPRX4 mRNA (PMID 21298039)
- [APP protein modified form binds to Aluminum] which results in decreased expression of MROH8 mRNA (PMID 21298039)
- [APP protein modified form binds to Aluminum] which results in decreased expression of MRO mRNA (PMID 21298039)
- [APP protein modified form binds to Aluminum] which results in decreased expression of MRPL38 mRNA (PMID 21298039)
- [APP protein modified form binds to Aluminum] which results in decreased expression of MRPS10 mRNA (PMID 21298039)
- [APP protein modified form binds to Aluminum] which results in decreased expression of MSR1 mRNA (PMID 21298039)
- [APP protein modified form binds to Aluminum] which results in decreased expression of MTARC1 mRNA (PMID 21298039)
- [APP protein modified form binds to Aluminum] which results in decreased expression of MTIF3 mRNA (PMID 21298039)
- [APP protein modified form binds to Aluminum] which results in decreased expression of MTTP mRNA (PMID 21298039)
- [APP protein modified form binds to Aluminum] which results in decreased expression of MUC21 mRNA (PMID 21298039)
- [APP protein modified form binds to Aluminum] which results in decreased expression of MUCL1 mRNA (PMID 21298039)
- [APP protein modified form binds to Aluminum] which results in decreased expression of MX2 mRNA (PMID 21298039)
- [APP protein modified form binds to Aluminum] which results in decreased expression of MYL12A mRNA (PMID 21298039)
- [APP protein modified form binds to Aluminum] which results in decreased expression of MYL1 mRNA (PMID 21298039)
- [APP protein modified form binds to Aluminum] which results in decreased expression of MYL2 mRNA (PMID 21298039)
- [APP protein modified form binds to Aluminum] which results in decreased expression of MYPN mRNA (PMID 21298039)
- [APP protein modified form binds to Aluminum] which results in decreased expression of N4BP2 mRNA (PMID 21298039)
- [APP protein modified form binds to Aluminum] which results in decreased expression of NAA15 mRNA (PMID 21298039)
- [APP protein modified form binds to Aluminum] which results in decreased expression of NAIF1 mRNA (PMID 21298039)
- [APP protein modified form binds to Aluminum] which results in decreased expression of NAPG mRNA (PMID 21298039)
- [APP protein modified form binds to Aluminum] which results in decreased expression of NAT1 mRNA (PMID 21298039)
- [APP protein modified form binds to Aluminum] which results in decreased expression of NCCRP1 mRNA (PMID 21298039)
- [APP protein modified form binds to Aluminum] which results in decreased expression of NCKAP1L mRNA (PMID 21298039)
- [APP protein modified form binds to Aluminum] which results in decreased expression of NDC1 mRNA (PMID 21298039)
- [APP protein modified form binds to Aluminum] which results in decreased expression of NDEL1 mRNA (PMID 21298039)
- [APP protein modified form binds to Aluminum] which results in decreased expression of NDUFAF5 mRNA (PMID 21298039)
- [APP protein modified form binds to Aluminum] which results in decreased expression of NEBL mRNA (PMID 21298039)
- [APP protein modified form binds to Aluminum] which results in decreased expression of NETO1 mRNA (PMID 21298039)
- [APP protein modified form binds to Aluminum] which results in decreased expression of NFATC2 mRNA (PMID 21298039)
- [APP protein modified form binds to Aluminum] which results in decreased expression of NFIL3 mRNA (PMID 21298039)
- [APP protein modified form binds to Aluminum] which results in decreased expression of NGEF mRNA (PMID 21298039)
- [APP protein modified form binds to Aluminum] which results in decreased expression of NIBAN1 mRNA (PMID 21298039)
- [APP protein modified form binds to Aluminum] which results in decreased expression of NINJ2 mRNA (PMID 21298039)
- [APP protein modified form binds to Aluminum] which results in decreased expression of NIPAL1 mRNA (PMID 21298039)
- [APP protein modified form binds to Aluminum] which results in decreased expression of NKX2-5 mRNA (PMID 21298039)
- [APP protein modified form binds to Aluminum] which results in decreased expression of NLRP14 mRNA (PMID 21298039)
- [APP protein modified form binds to Aluminum] which results in decreased expression of NMBR mRNA (PMID 21298039)
- [APP protein modified form binds to Aluminum] which results in decreased expression of NMES1 mRNA (PMID 21298039)
- [APP protein modified form binds to Aluminum] which results in decreased expression of NOC4L mRNA (PMID 21298039)
- [APP protein modified form binds to Aluminum] which results in decreased expression of NOL4L mRNA (PMID 21298039)
- [APP protein modified form binds to Aluminum] which results in decreased expression of NOX5 mRNA (PMID 21298039)
- [APP protein modified form binds to Aluminum] which results in decreased expression of NPEPL1 mRNA (PMID 21298039)
- [APP protein modified form binds to Aluminum] which results in decreased expression of NPFFR1 mRNA (PMID 21298039)
- [APP protein modified form binds to Aluminum] which results in decreased expression of NPM2 mRNA (PMID 21298039)
- [APP protein modified form binds to Aluminum] which results in decreased expression of NPY5R mRNA (PMID 21298039)
- [APP protein modified form binds to Aluminum] which results in decreased expression of NR5A2 mRNA (PMID 21298039)
- [APP protein modified form binds to Aluminum] which results in decreased expression of NR6A1 mRNA (PMID 21298039)
- [APP protein modified form binds to Aluminum] which results in decreased expression of NUDT10 mRNA (PMID 21298039)
- [APP protein modified form binds to Aluminum] which results in decreased expression of NXF3 mRNA (PMID 21298039)
- [APP protein modified form binds to Aluminum] which results in decreased expression of NXPE1 mRNA (PMID 21298039)
- [APP protein modified form binds to Aluminum] which results in decreased expression of NXPH1 mRNA (PMID 21298039)
- [APP protein modified form binds to Aluminum] which results in decreased expression of NXPH2 mRNA (PMID 21298039)
- [APP protein modified form binds to Aluminum] which results in decreased expression of NYX mRNA (PMID 21298039)
- [APP protein modified form binds to Aluminum] which results in decreased expression of ODAD2 mRNA (PMID 21298039)
- [APP protein modified form binds to Aluminum] which results in decreased expression of ODAD3 mRNA (PMID 21298039)
- [APP protein modified form binds to Aluminum] which results in decreased expression of OLAH mRNA (PMID 21298039)
- [APP protein modified form binds to Aluminum] which results in decreased expression of OLIG2 mRNA (PMID 21298039)
- [APP protein modified form binds to Aluminum] which results in decreased expression of OPCML mRNA (PMID 21298039)
- [APP protein modified form binds to Aluminum] which results in decreased expression of OPHN1 mRNA (PMID 21298039)
- [APP protein modified form binds to Aluminum] which results in decreased expression of OPRM1 mRNA (PMID 21298039)
- [APP protein modified form binds to Aluminum] which results in decreased expression of OR10G3 mRNA (PMID 21298039)
- [APP protein modified form binds to Aluminum] which results in decreased expression of OR10K2 mRNA (PMID 21298039)
- [APP protein modified form binds to Aluminum] which results in decreased expression of OR10Z1 mRNA (PMID 21298039)
- [APP protein modified form binds to Aluminum] which results in decreased expression of OR13C5 mRNA (PMID 21298039)
- [APP protein modified form binds to Aluminum] which results in decreased expression of OR13C8 mRNA (PMID 21298039)
- [APP protein modified form binds to Aluminum] which results in decreased expression of OR1D4 mRNA (PMID 21298039)
- [APP protein modified form binds to Aluminum] which results in decreased expression of OR1N1 mRNA (PMID 21298039)
- [APP protein modified form binds to Aluminum] which results in decreased expression of OR2A42 mRNA (PMID 21298039)
- [APP protein modified form binds to Aluminum] which results in decreased expression of OR2B11 mRNA (PMID 21298039)
- [APP protein modified form binds to Aluminum] which results in decreased expression of OR2B3 mRNA (PMID 21298039)
- [APP protein modified form binds to Aluminum] which results in decreased expression of OR2F1 mRNA (PMID 21298039)
- [APP protein modified form binds to Aluminum] which results in decreased expression of OR2M1P mRNA (PMID 21298039)
- [APP protein modified form binds to Aluminum] which results in decreased expression of OR2T27 mRNA (PMID 21298039)
- [APP protein modified form binds to Aluminum] which results in decreased expression of OR2T3 mRNA (PMID 21298039)
- [APP protein modified form binds to Aluminum] which results in decreased expression of OR2Z1 mRNA (PMID 21298039)
- [APP protein modified form binds to Aluminum] which results in decreased expression of OR4E2 mRNA (PMID 21298039)
- [APP protein modified form binds to Aluminum] which results in decreased expression of OR4F5 mRNA (PMID 21298039)
- [APP protein modified form binds to Aluminum] which results in decreased expression of OR4K15 mRNA (PMID 21298039)
- [APP protein modified form binds to Aluminum] which results in decreased expression of OR4L1 mRNA (PMID 21298039)
- [APP protein modified form binds to Aluminum] which results in decreased expression of OR4N2 mRNA (PMID 21298039)
- [APP protein modified form binds to Aluminum] which results in decreased expression of OR4P4 mRNA (PMID 21298039)
- [APP protein modified form binds to Aluminum] which results in decreased expression of OR51E1 mRNA (PMID 21298039)
- [APP protein modified form binds to Aluminum] which results in decreased expression of OR51E2 mRNA (PMID 21298039)
- [APP protein modified form binds to Aluminum] which results in decreased expression of OR51F2 mRNA (PMID 21298039)
- [APP protein modified form binds to Aluminum] which results in decreased expression of OR51I2 mRNA (PMID 21298039)
- [APP protein modified form binds to Aluminum] which results in decreased expression of OR51L1 mRNA (PMID 21298039)
- [APP protein modified form binds to Aluminum] which results in decreased expression of OR51M1 mRNA (PMID 21298039)
- [APP protein modified form binds to Aluminum] which results in decreased expression of OR51V1 mRNA (PMID 21298039)
- [APP protein modified form binds to Aluminum] which results in decreased expression of OR52A5 mRNA (PMID 21298039)
- [APP protein modified form binds to Aluminum] which results in decreased expression of OR52E4 mRNA (PMID 21298039)
- [APP protein modified form binds to Aluminum] which results in decreased expression of OR52E6 mRNA (PMID 21298039)
- [APP protein modified form binds to Aluminum] which results in decreased expression of OR52I1 mRNA (PMID 21298039)
- [APP protein modified form binds to Aluminum] which results in decreased expression of OR5AS1 mRNA (PMID 21298039)
- [APP protein modified form binds to Aluminum] which results in decreased expression of OR5E1P mRNA (PMID 21298039)
- [APP protein modified form binds to Aluminum] which results in decreased expression of OR5J2 mRNA (PMID 21298039)
- [APP protein modified form binds to Aluminum] which results in decreased expression of OR5K1 mRNA (PMID 21298039)
- [APP protein modified form binds to Aluminum] which results in decreased expression of OR5M8 mRNA (PMID 21298039)
- [APP protein modified form binds to Aluminum] which results in decreased expression of OR5W2 mRNA (PMID 21298039)
- [APP protein modified form binds to Aluminum] which results in decreased expression of OR6C70 mRNA (PMID 21298039)
- [APP protein modified form binds to Aluminum] which results in decreased expression of OR6M1 mRNA (PMID 21298039)
- [APP protein modified form binds to Aluminum] which results in decreased expression of OR6W1P mRNA (PMID 21298039)
- [APP protein modified form binds to Aluminum] which results in decreased expression of OR7A2P mRNA (PMID 21298039)
- [APP protein modified form binds to Aluminum] which results in decreased expression of OR7C1 mRNA (PMID 21298039)
- [APP protein modified form binds to Aluminum] which results in decreased expression of OR7C2 mRNA (PMID 21298039)
- [APP protein modified form binds to Aluminum] which results in decreased expression of OR7E24 mRNA (PMID 21298039)
- [APP protein modified form binds to Aluminum] which results in decreased expression of OR8B4 mRNA (PMID 21298039)
- [APP protein modified form binds to Aluminum] which results in decreased expression of OR8H2 mRNA (PMID 21298039)
- [APP protein modified form binds to Aluminum] which results in decreased expression of OR8U1 mRNA (PMID 21298039)
- [APP protein modified form binds to Aluminum] which results in decreased expression of OR9G4 mRNA (PMID 21298039)
- [APP protein modified form binds to Aluminum] which results in decreased expression of ORAI3 mRNA (PMID 21298039)
- [APP protein modified form binds to Aluminum] which results in decreased expression of OSBPL5 mRNA (PMID 21298039)
- [APP protein modified form binds to Aluminum] which results in decreased expression of OSM mRNA (PMID 21298039)
- [APP protein modified form binds to Aluminum] which results in decreased expression of OTUB2 mRNA (PMID 21298039)
- [APP protein modified form binds to Aluminum] which results in decreased expression of OTX2 mRNA (PMID 21298039)
- [APP protein modified form binds to Aluminum] which results in decreased expression of OVCH1 mRNA (PMID 21298039)
- [APP protein modified form binds to Aluminum] which results in decreased expression of OVCH2 mRNA (PMID 21298039)
- [APP protein modified form binds to Aluminum] which results in decreased expression of PACS1 mRNA (PMID 21298039)
- [APP protein modified form binds to Aluminum] which results in decreased expression of PASD1 mRNA (PMID 21298039)
- [APP protein modified form binds to Aluminum] which results in decreased expression of PBXIP1 mRNA (PMID 21298039)
- [APP protein modified form binds to Aluminum] which results in decreased expression of PCDH15 mRNA (PMID 21298039)
- [APP protein modified form binds to Aluminum] which results in decreased expression of PCDHB11 mRNA (PMID 21298039)
- [APP protein modified form binds to Aluminum] which results in decreased expression of PCDHB18P mRNA (PMID 21298039)
- [APP protein modified form binds to Aluminum] which results in decreased expression of PCGF5 mRNA (PMID 21298039)
- [APP protein modified form binds to Aluminum] which results in decreased expression of PDCD1LG2 mRNA (PMID 21298039)
- [APP protein modified form binds to Aluminum] which results in decreased expression of PDCD2 mRNA (PMID 21298039)
- [APP protein modified form binds to Aluminum] which results in decreased expression of PDE1A mRNA (PMID 21298039)
- [APP protein modified form binds to Aluminum] which results in decreased expression of PDE4B mRNA (PMID 21298039)
- [APP protein modified form binds to Aluminum] which results in decreased expression of PDE6A mRNA (PMID 21298039)
- [APP protein modified form binds to Aluminum] which results in decreased expression of PDE6H mRNA (PMID 21298039)
- [APP protein modified form binds to Aluminum] which results in decreased expression of PDP2 mRNA (PMID 21298039)
- [APP protein modified form binds to Aluminum] which results in decreased expression of PECAM1 mRNA (PMID 21298039)
- [APP protein modified form binds to Aluminum] which results in decreased expression of PEX3 mRNA (PMID 21298039)
- [APP protein modified form binds to Aluminum] which results in decreased expression of PFC mRNA (PMID 21298039)
- [APP protein modified form binds to Aluminum] which results in decreased expression of PFKL mRNA (PMID 21298039)
- [APP protein modified form binds to Aluminum] which results in decreased expression of PGLYRP4 mRNA (PMID 21298039)
- [APP protein modified form binds to Aluminum] which results in decreased expression of PHF7 mRNA (PMID 21298039)
